Biosynthetic pathway of non-bitter and less toxic Esculeoside A during tomato fruit development and ripening
A BAHD-type acyltransferase concludes the biosynthetic pathway of non-bitter glycoalkaloids in ripe tomato fruit. Prashant D. Sonawane, et al. Nat Commun. 2023;14:4540. PMC10374582, F1

The known SGA biosynthetic enzymes (i.e., GAME31, GAME40, and GAME5) in the Esculeoside A pathway are marked in black. The GAME36 enzymatic step discovered in this study is shown in green. Specific activity displayed by these GAME enzymes is shown in red on the SGAs structures. A detailed pathway of tomato SGAs biosynthesis, including the dehydro-SGA branch is presented in Supplementary Fig. . GAME: GLYCOALKALOID METABOLISM; Glu: Glucose; Gal: Galactose; Xyl: Xylose; Rha: Rhamnose; Ac: Acetoxy.
